Enzyme: fucose-1-phosphate guanylyltransferase
EC 2.7.7.30
Class: Transferases > Transferring phosphorus-containing groups > Nucleotidyltransferases
Systematic name: GTP:beta-L-fucose-1-phosphate guanylyltransferase
Also called: GDP fucose pyrophosphorylase; guanosine diphosphate L-fucose pyrophosphorylase; GDP-L-fucose pyrophosphorylase; GDP-fucose pyrophosphorylase; GTP:L-fucose-1-phosphate guanylyltransferase

## Reaction
* GTP + beta-L-fucose 1-phosphate = diphosphate + GDP-L-fucose

## Reactions in KEGG
* GTP + L-Fucose 1-phosphate <=> Diphosphate + GDP-L-fucose (R01951)

## Substrates
* GTP; beta-L-fucose 1-phosphate

## Products
* diphosphate; GDP-L-fucose

## Pathways
* Fructose and mannose metabolism (map00051)
* Amino sugar and nucleotide sugar metabolism (map00520)
* Metabolic pathways (map01100)

## Orthologs
* fucose-1-phosphate guanylyltransferase (FPGT, K00976): human FPGT
* arabinokinase / fucokinase / arabinose-1-phosphate guanylyltransferase / fucose-1-phosphate guanylyltransferase (AFKP80, K25315)
* fucokinase / fucose-1-phosphate guanylyltransferase (FKGP, fkp, K25314): Arabidopsis FKGP

## History
* EC 2.7.7.30 created 1972

## References
* Ishihara H and Heath EC. The metabolism of L-fucose. IV. The biosynthesis of guanosine diphosphate L-fucose in porcine liver. J Biol Chem 243:1110-5 (1968) PMID:5646162
